Organism: Mus musculus
Source: iPTMnet
Note: the organism is that of the substrates

Substrates (phosphorylation sites) (7):
- Ezr (ezrin): T567 (UniProt); PMID 9456324
- Irf4 (interferon regulatory factor 4): S446 (UniProt); S447 (UniProt); PMID 20697158
- Irs1 (insulin receptor substrate 1): S632 (UniProt); PMID 16098829
- Msn (moesin): T558 (UniProt); PMID 9456324
- Myl9 (myosin, light polypeptide 9, regulatory): S20 (UniProt); T19 (UniProt); PMID 17015463, 29799007
- Rdx (radixin): T564 (UniProt); PMID 9456324
- Vim (vimentin): S39 (UniProt); S72 (UniProt); PMID 1850997, 9565595

Enzyme: ROCK2
